Organism: Homo sapiens

Regulation collected from pathway and interaction resources:
1. AR (Androgen receptor) regulates transcription of [this gene product] [HTRIdb; PMID 20610535]

Target: LINC00311
Identifier: Q8N616
Protein name: Putative uncharacterized protein encoded by LINC00311